Reaction: GDP D mannose (MNXM1093018) + diphosphate (MNXM11) = GTP (MNXM1103553) + alpha-D-mannose 1-phosphate (MNXM1106057)
Not balanced or not checked.

The same reaction in each source database:
- BiGG: Diphosphate + GDP D mannose C16H23N5O16P2 = GTP C10H12N5O14P3 + H+ + D-Mannose 1-phosphate

Names: Mannose-1-phosphate guanylyltransferase

Source identifiers: BiGG MAN1PT1
MetaNetX MNXR159540
